MNXR158429: HMR 1701

Reaction: (25R)-3alpha,7alpha-dihydroxy-5beta-cholestan-26-oyl-CoA [side 1] = (25R)-3alpha,7alpha-dihydroxy-5beta-cholestan-26-oyl-CoA [side 2]
Mass and charge balanced. Transport between compartments.
Compounds:
- (25R)-3alpha,7alpha-dihydroxy-5beta-cholestan-26-oyl-CoA (MNXM1104095; chebi:58752), C48H76N7O19P3S, charge -4, SMILES C[C@H](CCC[C@@H](C)[C@H]1CC[C@H]2[C@@H]3[C@H](O)C[C@@H]4C[C@H](O)CC[C@]4(C)[C@H]3CC[C@]12C)C(=O)SCCNC(=O)CCNC(=O)[C@H](O)C(C)(C)COP(=O)([O-])OP(=O)([O-])OC[C@H]1O[C@@H](N2C=NC3=C2N=CN=C3N)[C@H](O)[C@@H]1OP(=O)([O-])[O-]

The same reaction in each source database:
- BiGG HMR_1701 (HMR 1701): 3alpha,7alpha-Dihydroxy-5beta-cholestanoyl-CoA [peroxisome] = 3alpha,7alpha-Dihydroxy-5beta-cholestanoyl-CoA [cytosol]
- VMH HMR_1701: 3alpha,7alpha-Dihydroxy-5beta-cholestanoyl-CoA [cytosol] => 3alpha,7alpha-Dihydroxy-5beta-cholestanoyl-CoA [peroxisome]
